One subsystem of Imam2013 - Metabolic network in Rhodobacter sphaeroides (iRsp1140) (BioModels MODEL1304240000), a genome-scale metabolic model of Cereibacter sphaeroides: 7 reactions and 4 genes.

1. Alkaline phosphatase
   L-Arginine phosphate + H2O → Orthophosphate + L-Arginine  (cytosol)
   Genes: ?

2. D-O-Phosphoserine phosphohydrolase
   D-O-Phosphoserine + H2O → D-Serine + Orthophosphate  (cytosol)
   Genes: RSP_1350

3. Alkaline phosphatase
   Phosphotyrosine + H2O → Orthophosphate + L-Tyrosine + H  (cytosol)
   Genes: ?

4. N-Phosphocreatine hydrolase
   Phosphocreatine + H2O → Creatine + Orthophosphate  (cytosol)
   Genes: none (spontaneous)

5. 2-Deoxy-D-glucose 6-phosphate phosphohydrolase
   2-Deoxy-D-glucose 6-phosphate + H2O → 2-Deoxy-D-glucose + Orthophosphate  (cytosol)
   Genes: ?

6. Phosphonoacetate phosphonohydrolase
   Phosphonoacetate + H2O → Acetate + Orthophosphate + H  (cytosol)
   Genes: ?

7. Polyphosphate phosphohydrolase
   Polyphosphate + H2O ⇌ Orthophosphate  (cytosol)
   Genes: RSP_2771 or RSP_0782

Genes: ?, RSP_1350, RSP_2771, RSP_0782

Subsystem: Phosphonate and phosphinate metabolism